vipr1b (ZFIN:ZDB-GENE-050311-6)
GO-CAM causal activity model. Organism: Danio rerio.

Annotated activities:
- vipr1b has G protein-coupled receptor activity [sequence similarity: PMID 15713535]
- vipr1b acts causally upstream of or within adenylate cyclase-modulating G protein-coupled receptor signaling pathway [direct assay: PMID 15713535]